polymethylated quercetin biosynthesis (MetaCyc pathway; reactions matched in BKMS-react)

1. S-adenosyl-L-methionine + 3,5,7,3',4'-pentahydroxyflavone = S-adenosyl-L-homocysteine + 3-methoxy-5,7,3',4'-tetrahydroxyflavone
   enzyme:  (EC 2.1.1); caffeoyl-CoA O-methyltransferase (EC 2.1.1.104) [Arabidopsis thaliana At1g67980, At4g26220, CCOAOMT1]; flavonoid 3',5'-methyltransferase (EC 2.1.1.267); flavone 3'-O-methyltransferase (EC 2.1.1.42) [Arabidopsis thaliana OMT1]; caffeate O-methyltransferase (EC 2.1.1.68) [Arabidopsis thaliana OMT1]; quercetin 3-O-methyltransferase (EC 2.1.1.76); isoflavone 3'-O-methyltransferase (EC 2.1.1.B121); flavonoid 7-O-methyltransferase (EC 2.1.1.B75); flavone/flavonol 7-O-methyltransferase (EC 2.1.1.B76)
   note: quercetin 3-O-methyltransferase; natural substrates
   ids: KEGG R02157; MetaCyc QUERCETIN-3-O-METHYLTRANSFERASE-RXN,RXN-13906,RXN-8262; SABIO-RK 14148,2136; BRENDA BR43918,BS319718,BS419594
2. S-adenosyl-L-methionine + 5,7,3',4'-tetrahydroxy-3-methoxyflavone = S-adenosyl-L-homocysteine + 5,3',4'-trihydroxy-3,7-dimethoxyflavone
   enzyme: 3-methylquercetin 7-O-methyltransferase (EC 2.1.1.82)
   note: 3-methylquercitin 7-O-methyltransferase; natural substrates
   ids: KEGG R05323; MetaCyc 2.1.1.82-RXN; BRENDA BR43923
3. S-adenosyl-L-methionine + isorhamnetin = 3,3'-dimethylquercetin + S-adenosyl-L-homocysteine
   enzyme:  (EC 2.1.1)
   note: natural substrates
   ids: MetaCyc RXN-13929
4. S-adenosyl-L-methionine + 3-O-methylquercetin = 3,3'-dimethylquercetin + S-adenosyl-L-homocysteine
   enzyme:  (EC 2.1.1)
   note: natural substrates
   ids: MetaCyc RXN-13930
5. S-adenosyl-L-methionine + rhamnetin = 3,7-dimethylquercetin + S-adenosyl-L-homocysteine + H+
   enzyme:  (EC 2.1.1)
   note: natural substrates
   ids: MetaCyc RXN-13932
6. S-adenosyl-L-methionine + rhamnetin = 7,3'-dimethylquercetin + S-adenosyl-L-homocysteine + H+
   enzyme:  (EC 2.1.1)
   note: natural substrates
   ids: MetaCyc RXN-13933
7. S-adenosyl-L-methionine + rhamnetin = 7,4'-dimethylquercetin + S-adenosyl-L-homocysteine + H+
   enzyme:  (EC 2.1.1)
   note: natural substrates
   ids: MetaCyc RXN-13934
Gene names in square brackets are Swiss-Prot proteins with that EC number.